EC 2.7.1.36, mevalonate kinase (SABIO-RK enzyme)
Other names: ATP:(R)-mevalonate 5-phosphotransferase; mevalonate kinase (phosphorylating); mevalonate phosphokinase; mevalonic acid kinase; mevalonic kinase; mevalonate 5-phosphotransferase; MVA kinase; ATP:mevalonate 5-phosphotransferase
Class: Transferases > Transferring phosphorous-containing groups > Phosphotransferases with an alcohol group as acceptor

Reactions measured:
- ATP + (R)-Mevalonate <-> ADP + (R)-5-Phosphomevalonate
- ATP + Mevalonate <-> ADP + Mevalonate 5-phosphate